Organism: Homo sapiens
Source: CORUM
Purification: fluorescence technology
Reference: PMID 25780926

Subunits (3):
- CADM1 (cell adhesion molecule 1): Cell adhesion molecule 1
- EPB41L3 (erythrocyte membrane protein band 4.1 like 3): Band 4.1-like protein 3
- MPP3 (MAGUK p55 scaffold protein 3): MAGUK p55 subfamily member 3

Complex: CADM1-4.1B-MPP3 complex
Synonyms: CADM1-EPB41L3-MPP3 complex
